One subsystem of Jerby2010_Liver_Metabolism (BioModels MODEL1009150002), a genome-scale metabolic model of an unnamed organism: 16 reactions and 16 genes.

1. 2-Aminoacrylate sulfotransferase
   2-Aminoacrylate + NADPH + 3'-Phosphoadenylyl sulfate -> L-Cysteate + NADP+ + Adenosine 3',5'-bisphosphate  (cytoplasm)

2. L-Cysteate:2-oxoglutarate aminotransferase, EC 2.6.1.1
   L-Cysteate + 2-Oxoglutarate <-> 3-Sulfopyruvate + L-Glutamate  (cytoplasm)
   Genes: 2805.1

3. L-sulfolactate dehydrogenase (NAD+), EC 1.1.1.310
   NAD+ + L-sulfolactate <-> 3-Sulfopyruvate + H+ + NADH  (cytoplasm)
   Genes: (4190.1) or (130752.1)

4. cysteine transaminase, EC 2.6.1.1, 2.6.1.3
   2-Oxoglutarate + L-Cysteine <-> L-Glutamate + Mercaptopyruvate  (cytoplasm)
   Genes: 2805.1

5. 3-Mercaptolactate:NAD+ oxidoreductase
   3-Mercaptolactate + NAD+ <-> H+ + Mercaptopyruvate + NADH  (cytoplasm)
   Genes: (92483.1) or (3945.1 and 3939.1) or (55293.1) or (3948.2) or (3948.1) or (3945.1) or (160287.1) or (3939.1)

6. 3-mercaptopyruvate sulfurtransferase, EC 2.8.1.2
   Hydrogen cyanide + Mercaptopyruvate -> H+ + Pyruvate + Thiocyanate  (cytoplasm)
   Genes: 4357.1

7. 3-sulfino-alanine transaminase (irreversible), EC 2.6.1.1
   3-Sulfino-L-alanine + 2-Oxoglutarate + H+ -> 3-Sulfinopyruvate + L-Glutamate  (cytoplasm)
   Genes: 2805.1

8. 3-sulfinopyruvate hydrolase (spotaneous reaction), EC 3.13.1
   3-Sulfinopyruvate + H2O -> H+ + Pyruvate + Sulfite  (cytoplasm)

9. sulfite oxidase, EC 1.8.2.1
   2 Ferricytochrome c [mitochondrion] + H2O [cytoplasm] + Sulfite [cytoplasm] -> 2 Ferrocytochrome C [mitochondrion] + 2 H+ [cytoplasm] + Sulfate [cytoplasm]
   Genes: 6821.1

10. L-sulfolactate transport (cytosol to extracellular)
   L-sulfolactate [cytoplasm] -> L-sulfolactate [extracellular]

11. Cyanide sulfurtransferase, mitochondrial, EC 2.8.1.1
   Hydrogen cyanide + Thiosulfate -> H+ + Sulfite + Thiocyanate  (mitochondrion)
   Genes: 7263.1

12. Glutathione:cystine oxidoreductase, EC 1.8.4.4
   L-Cystine + 2 Reduced glutathione <-> 2 L-Cysteine + Oxidized glutathione  (cytoplasm)

13. 3-mercaptolactate:cysteine reductase
   L-Cysteine + 3-Mercaptolactate + NAD+ -> H+ + 3-mercaptolactate-cysteine disulfide + NADH  (cytoplasm)

14. 3-sulfino-alanine transaminase (irreversible), mitochondrial, EC 2.6.1.1
   3-Sulfino-L-alanine + 2-Oxoglutarate + H+ -> 3-Sulfinopyruvate + L-Glutamate  (mitochondrion)
   Genes: 2806.1

15. 3-sulfinopyruvate hydrolase (spotaneous reaction), mitochondrial, EC 3.13.1
   3-Sulfinopyruvate + H2O -> H+ + Pyruvate + Sulfite  (mitochondrion)

16. cystathionine g-lyase, EC 4.4.1.1
   L-Cystathionine + H2O -> 2-Oxobutanoate + L-Cysteine + Ammonium  (cytoplasm)
   Genes: (1491.1) or (1491.2)

Subsystem: Cysteine Metabolism